Organism: Homo sapiens

Ligands in cell-cell communication lists:
- (-)-Morphine: listed by MetaLinksDB; metabolite binding; score 382
- 2-Arachidonyl Glycerol ether: listed by MetaLinksDB; metabolite binding; score 266; score 269
- Acetaldehyde: listed by MetaLinksDB; metabolite binding; score 322
- Adenosine: listed by MetaLinksDB; metabolite binding; score 237
- Alfentanil: listed by MetaLinksDB; metabolite binding; score 273
- Amitriptyline: listed by MetaLinksDB; metabolite binding; score 286
- Amoxapine: listed by MetaLinksDB; metabolite binding; score 214
- Amphetamine: listed by MetaLinksDB; metabolite binding; score 275
- Anandamide: listed by MetaLinksDB; metabolite binding; score 211
- Carvedilol: listed by MetaLinksDB; metabolite binding; score 274
- Chlorpromazine: listed by MetaLinksDB; metabolite binding; score 267
- Ciprofloxacin: listed by MetaLinksDB; metabolite binding; score 282
- Clenbuterol: listed by MetaLinksDB; metabolite binding; score 276
- Cyclohexylamine: listed by MetaLinksDB; metabolite binding; score 307
- D-Mannose: listed by MetaLinksDB; metabolite binding; score 322
- Desipramine: listed by MetaLinksDB; metabolite binding; score 280
- Dopamine: listed by MetaLinksDB; metabolite binding; score 274
- Glycine: listed by MetaLinksDB; metabolite binding; score 283
- Histamine: listed by MetaLinksDB; metabolite binding; score 374; metabolite activation
- Norepinephrine: listed by MetaLinksDB; metabolite binding; score 417
- Nortriptyline: listed by MetaLinksDB; metabolite binding; score 286
- Oxymetazoline: listed by MetaLinksDB; metabolite binding; score 270
- PA(16:0/16:0): listed by MetaLinksDB; metabolite binding; score 322
- PE(16:0/16:0): listed by MetaLinksDB; metabolite binding; score 322
- Palmitic acid: listed by MetaLinksDB; metabolite binding; score 467; metabolite activation
- Polyoxyethylene 40 monostearate: listed by MetaLinksDB; metabolite binding; score 287
- Prazosin: listed by MetaLinksDB; metabolite binding; score 366
- Prostaglandin E1: listed by MetaLinksDB; metabolite binding; score 271
- Prostaglandin E2: listed by MetaLinksDB; metabolite binding; score 309
- Retinal: listed by MetaLinksDB; metabolite binding; score 322
- Serotonin: listed by MetaLinksDB; metabolite binding; score 310
- Tamsulosin: listed by MetaLinksDB; metabolite binding; score 325
- Thioproperazine: listed by MetaLinksDB; metabolite binding; score 275
- Thymidine: listed by MetaLinksDB; metabolite binding; score 205
- Trazodone: listed by MetaLinksDB; metabolite binding; score 209
- Trehalose: listed by MetaLinksDB; metabolite binding; score 322
- Valsartan: listed by MetaLinksDB; metabolite binding; score 417; metabolite activation
- beta-Ionone: listed by MetaLinksDB; metabolite binding; score 322

Receptor: GPR173
Protein name: Probable G protein-coupled receptor 173